MNXR123257: RXN0-5390.c

Reaction: (3E,5Z)-tetradecadienoate + H(+) + CoA = (3E,5Z)-tetradecadienoyl-CoA + H2O
Mass and charge balanced.
EC numbers: 3.1.2; 3.1.2.-

The same reaction in each source database:
- MetaCyc RXN0-5390: (3E,5Z)-tetradeca-3,5-dienoyl-CoA + H2O => H+ + (3E,5Z)-tetradeca-3,5-dienoate + coenzyme A
- Rhea 55044: (3E,5Z)-tetradecadienoyl-CoA + H2O = (3E,5Z)-tetradecadienoate + CoA + H(+)
- ModelSEED rxn26329 (RXN0-5390.c): H2O + 3,5-tetradecadienoyl-CoA = CoA + H+ + 3,5-tetradecadienoate
